Automatic matches of the figure's words to Homo sapiens gene names (unchecked): KSR1, LSP1, RAF1, RHOA, TNF

Caption: Binding of different ligands results in recruitment of different effectors to the tail of DC-SIGN. High mannose ligands such as ManLAM promote binding of LSP1, KSR1 and CNK in a tyrosine-independent fashion. This complex triggers the small GTPase Ras, which activates Raf-1. Raf-1 activation culminates in acetylation of NF-κB p65 and alters the pattern of gene expression induced through TLR signaling. Fucose-based ligands promote binding of LSP1 only, which acts in a Raf-1-independent fashion to enhance TLR-dependent synthesis of IL-10 and to decrease production of pro-inflammatory cytokines. Finally, another DC-SIGN agonist, Salp15, activates a Raf-1/MEK pathway that promotes TNF and IL-6 mRNA decay and decreases production of IL-12 by impairing chromatin remodeling.
Paper: Signaling by myeloid C-type lectin receptors in immunity and homeostasis. David Sancho, et al. Annu Rev Immunol. ;30:491-529. PMC4480235, Figure 5
Pathway figure: Signaling by myeloid C-type lectin receptors in immunity and homeostasis
